Reaction: H2O + [2-(3-Indolyl)-1(S)-carbamoylethyl]-(S)-thiophosphoramidic acid 5'-adenosyl ester <-> L-Tryptophanamide + Adenosine-5'-thiophosphate (SABIO-RK)

Escherichia coli: Hydrolases (EC 3), hinT (P0ACE7). Source: Phosphoramidate pronucleotides: a comparison of the phosphoramidase substrate specificity of human and Escherichia coli histidine triad nucleotide binding proteins (PMID 17217311).
  H2O + [2-(3-Indolyl)-1(S)-carbamoylethyl]-(S)-thiophosphoramidic acid 5'-adenosyl ester => L-Tryptophanamide + Adenosine-5'-thiophosphate; rate law Michaelis-Menten; recombinant; pH 7.2, 25 °C; kcat/Km([2-(3-Indolyl)-1(S)-carbamoylethyl]-(S)-thiophosphoramidic acid 5'-adenosyl ester) 50 ± 30 M^-1 s^-1, concentration([2-(3-Indolyl)-1(S)-carbamoylethyl]-(S)-thiophosphoramidic acid 5'-adenosyl ester) 4e-06 to 5e-05 M, Km([2-(3-Indolyl)-1(S)-carbamoylethyl]-(S)-thiophosphoramidic acid 5'-adenosyl ester) 0.000361 ± 2.7e-05 M, kcat 0.02 ± 0.01 s^-1
Homo sapiens: Hydrolases (EC 3), HINT1 (P49773). Source: Phosphoramidate pronucleotides: a comparison of the phosphoramidase substrate specificity of human and Escherichia coli histidine triad nucleotide binding proteins (PMID 17217311).
  H2O + [2-(3-Indolyl)-1(S)-carbamoylethyl]-(S)-thiophosphoramidic acid 5'-adenosyl ester => L-Tryptophanamide + Adenosine-5'-thiophosphate; tissue CEM cell; rate law Michaelis-Menten; recombinant; pH 7.2, 25 °C; concentration([2-(3-Indolyl)-1(S)-carbamoylethyl]-(S)-thiophosphoramidic acid 5'-adenosyl ester) 4e-06 to 5e-05 M, kcat 0.011 ± 0.007 s^-1, Km([2-(3-Indolyl)-1(S)-carbamoylethyl]-(S)-thiophosphoramidic acid 5'-adenosyl ester) 0.000216 ± 1.5e-05 M, kcat/Km([2-(3-Indolyl)-1(S)-carbamoylethyl]-(S)-thiophosphoramidic acid 5'-adenosyl ester) 50 ± 40 M^-1 s^-1